# SLC27A3, solute carrier family 27 (fatty acid transporter), member 3 (Homo sapiens)

Lipid-related gene in the LIPID MAPS Proteome Database (LMP004232). Gene ID 11000. UniProt Q5K4L6.

Synonyms: ACSVL3; FATP3; VLCS-3
Alternate names: long-chain fatty acid transport protein 3; FATP-3; fatty acid transport protein 3; solute carrier family 27 member 3; very long-chain acyl-CoA synthetase homolog 3
Map Location: 1q21.3
EC Number: 6.2.1.-
Function: Has acyl-CoA ligase activity for long-chain and very- long-chain fatty acids. Does not exhibit fatty acid transport activity (By similarity).
Similarity: Belongs to the ATP-dependent AMP-binding enzyme family.
Subcellular Location: Mitochondrion membrane ; Multi- pass membrane protein .
GO function: fatty-acyl-CoA synthase activity (IEA); ligase activity (IEA); nucleotide binding (IEA)
GO process: fatty acid metabolic process (IEA)
GO component: integral component of membrane (IEA); membrane (IDA); mitochondrion (IEA)
Domains: AMP-binding enzyme C-terminal domain; AMP-binding, conserved site; AMP-dependent synthetase/ligase